MicroRNA-gene networks regulating pituitary oncogenesis
Functional screen analysis reveals miR-26b and miR-128 as central regulators of pituitary somatomammotrophic tumor growth through activation the PTEN-AKT pathway. Tiziana Palumbo, et al. Oncogene. ;32(13):1651-1659. PMC4034118, Figure 6

MicroRNA-gene networks regulating pituitary oncogenesis. (a) Correlation (r represents the correlation coefficient) in the expression levels of miR-26b, miR-128, PTEN and BMI1 in human pituitary tumors. (b) Schematic of miR-26b and miR-128 signaling pathway in pituitary oncogenesis.

Automatic matches of the figure's words to Homo sapiens gene names (unchecked): BMI1, AKT1, AKT2, PTEN, AKT3
